Target: NOMO2
Organism: Homo sapiens
Identifier: Q5JPE7
Protein name: BOS complex subunit NOMO2

Regulation collected from pathway and interaction resources:
1. AR (Androgen receptor) regulates transcription of NOMO2 [HTRIdb; PMID 20610535]

Intercellular roles and location: intracellular, transmembrane